Ortholog: sorbose reductase
KEGG ortholog K19633
Symbol: sr
EC: 1.1.1.289

Reactions catalysed
  D-Sorbitol + NADP+ <=> L-Sorbose + NADPH + H+ (R07346)

Pathways
  Fructose and mannose metabolism (map00051)
  Metabolic pathways (map01100)

Functional classification
  Enzymes > 1. Oxidoreductases > 1.1  Acting on the CH-OH group of donors > 1.1.1  With NAD+ or NADP+ as acceptor > 1.1.1.289  sorbose reductase

Cross-references
  COG: COG0246
  GO: 0032115

References
  Shinjoh M et al. NADPH-dependent L-sorbose reductase is responsible for L-sorbose assimilation in Gluconobacter suboxydans IFO 3291. J Bacteriol 184:861-3 (2002) doi:10.1128/JB.184.3.861-863.2002
